Ligand: vincamine
Type: natural product

Targets:
- M1 receptor [CHRM1] (allosteric modulator, neutral; pKd 4.8; human; PMID 9224827)
- M2 receptor [CHRM2] (allosteric modulator, neutral; pKd 5.1; human; PMID 9224827)
- M3 receptor [CHRM3] (allosteric modulator, neutral; pKd 5.7; human; PMID 9224827)
- M4 receptor [CHRM4] (allosteric modulator, positive; pKd 4.2; human; PMID 9224827)